Rsl1 (MGI:MGI:3044162)
GO-CAM causal activity model. Organism: Mus musculus.

Annotated activities:
- Rsl1 has cis-regulatory region sequence-specific DNA binding [PMID 22801370]
- Rsl1 acts causally upstream of or within negative regulation of gene expression via chromosomal CpG island methylation (occurs in metanephros) [PMID 22801370]
- Rsl1 acts causally upstream of or within negative regulation of gene expression via chromosomal CpG island methylation (occurs in liver) [PMID 22801370]
- Rsl1 acts causally upstream of or within negative regulation of transcription by RNA polymerase II (occurs in metanephros) [PMID 22801370]
- Rsl1 acts causally upstream of or within negative regulation of DNA-templated transcription [PMID 14563677]
- Rsl1 acts causally upstream of or within sex determination [PMID 14563677]
- Rsl1 acts causally upstream of or within negative regulation of transcription by RNA polymerase II (occurs in liver) [PMID 22801370]
- Rsl1 has sequence-specific DNA binding [PMID 22801370]